RHEA:39235: (3R)-hydroxytriacontanoyl-CoA = (2E)-triacontenoyl-CoA + H2O

Left side:
- (3R)-hydroxytriacontanoyl-CoA [(R)-3-hydroxytriacontanoyl-CoA(4−)]: CHEBI:76384; formula C51H90N7O18P3S, charge -4; SMILES CCCCCCCCCCCCCCCCCCCCCCCCCCC[C@@H](O)CC(=O)SCCNC(=O)CCNC(=O)[C@H](O)C(C)(C)COP(=O)([O-])OP(=O)([O-])OC[C@H]1O[C@@H](n2cnc3c(N)ncnc32)[C@H](O)[C@@H]1OP(=O)([O-])[O-]
Right side:
- (2E)-triacontenoyl-CoA [trans-2-triacontenoyl-CoA(4−)]: CHEBI:76385; formula C51H88N7O17P3S, charge -4; SMILES CCCCCCCCCCCCCCCCCCCCCCCCCCC/C=C/C(=O)SCCNC(=O)CCNC(=O)[C@H](O)C(C)(C)COP(=O)([O-])OP(=O)([O-])OC[C@H]1O[C@@H](n2cnc3c(N)ncnc32)[C@H](O)[C@@H]1OP(=O)([O-])[O-]
- H2O [water]: CHEBI:15377; formula H2O, charge 0; SMILES O
Reaction SMILES (left to right): CCCCCCCCCCCCCCCCCCCCCCCCCCC[C@@H](O)CC(=O)SCCNC(=O)CCNC(=O)[C@H](O)C(C)(C)COP(=O)([O-])OP(=O)([O-])OC[C@H]1O[C@@H](N2C=NC3=C2N=CN=C3N)[C@H](O)[C@@H]1OP(=O)([O-])[O-]>>CCCCCCCCCCCCCCCCCCCCCCCCCCC/C=C/C(=O)SCCNC(=O)CCNC(=O)[C@H](O)C(C)(C)COP(=O)([O-])OP(=O)([O-])OC[C@H]1O[C@@H](N2C=NC3=C2N=CN=C3N)[C@H](O)[C@@H]1OP(=O)([O-])[O-].[H]O[H]
Status: approved, chemically balanced.
Gene Ontology function: GO:0102158 very-long-chain (3R)-3-hydroxyacyl-CoA dehydratase activity
Specific form of: a very-long-chain (3R)-3-hydroxyacyl-CoA = a very-long-chain (2E)-enoyl-CoA + H2O (RHEA:45812)

Enzymes curated in Swiss-Prot (3 proteins, 3 organisms):
- Homo sapiens (Human): HSD17B4, Peroxisomal multifunctional enzyme type 2 (P51659; physiological direction right-to-left; curator inference; PMID:11734571, PMID:9482850)
- Mus musculus (Mouse): Hsd17b4, Peroxisomal multifunctional enzyme type 2 (P51660; physiological direction right-to-left; by similarity)
- Rattus norvegicus (Rat): Hsd17b4, Peroxisomal multifunctional enzyme type 2 (P97852; physiological direction right-to-left; by similarity)

Literature: PMID:18554506
